hydrogen to trimethylamine N-oxide electron transfer

Organism: Escherichia coli K-12 MG1655
Source: EcoCyc 27.1

Identifier: PWY0-1578
Pathway class: Anaerobic Respiration; Electron Transfer
Evidence: experimental
References: PMID 2204318

Summary:
Hydrogen dependent reduction of trimethyamine N-oxide (TMAO) has been described in E. coli K-10 [PMID 363703] and in the K-12 derived sub-strain AN387 [PMID 2204318]. 

E. coli K-12 contains two membrane bound, H(2) uptake hydrogenases - hydrogenase 1 (Hyd1) and hydrogenase 2 (Hyd 2). Hydrogenase 2 (shown in this pathway) is a standard O2 sensitive hydrogenase and is the major hydrogenase during anaerobic respiration with hydrogen and fumarate [PMID 3905769, 11506918] while Hyd 1 is an O2 tolerant hydrogenase whose physiological function is not yet clearly defined (see for example [PMID 24715724, 23260654].

E. coli K-12 also contains two TMAO reductases: the inducible enzyme encoded by torA (shown in this pathway), and a second TMAO reductase encoded by torZ which has low constitutive expression and is not induced by TMAO or dimethyl sulfoxide [PMID 11004177]. 

TMAO reductase does not contribute to proton potential (see review by [PMID 18930017]). Hyd 2 is presumed to be an energy conserving enzyme (see [PMID 9230919]). H2-dependent reduction of the quinol analogs, menadione and ubiquinone-1, in E. coli spheroplasts is coupled to a protonophore-sensitive, proton translocation with H+/2e- stoichiometry of approx. 2 [PMID 6249272]. Both menaquinone (shown here) and demethylmenaquinone can operate in hydrogen to TMAO respiration [PMID 2204318, 1444716]. Electrons are channeled from the membrane quinone pool to periplasmic TMAO reductase TorA, via a membrane-associated c-type cytochrome TorC. TorC interacts transiently with TorA (see [PMID 17964535] although they are depicted as a complex for the purpose of this pathway.

Steps:
1. H+ [in] + a menaquinone + H2 [out] => H+ [out] + a menaquinol (EC 1.12.5.1; RXN0-7399; location: inner membrane (sensu Gram-negative Bacteria))
   enzyme: hydrogen:menaquinone oxidoreductase, encoded by hybA (b2996) + hybB (b2995) + hybO (b2997) + hybC (b2994); cofactors: an iron-sulfur cluster, NiFe(CO)(CN)2 cofactor; inhibited by N-bromosuccinimide, Co2+, Cu2+; evidence: experimental, PMID 3516690, 25368299. Note: Represents vectorial proton transfer coupled to the reduction of H(2).
2. trimethylamine N-oxide [out] + H+ [out] + a menaquinol => a menaquinone + H2O [out] + trimethylamine [out] (EC 1.7.2.3; RXN0-5264; location: inner membrane (sensu Gram-negative Bacteria))
   enzyme: menaquinol:trimethylamine N-oxide oxidoreductase, encoded by torA (b0997) + torC (b0996); cofactors: bis(guanylyl molybdopterin cofactor), heme c; activated by Fe3+; inhibited by Cu2+, urea, potassium cyanide, EGTA, Na+, p-chloromercuribenzoate; evidence: computational, experimental, PMID 8022286, 11056172

Genes (6): hybA, hybB, hybO, hybC, torA, torC
